Pathway figure: Schematic representation of the fungal DHN-melanin biosynthesis pathway
Paper: Melanin Biosynthesis in the Maize Pathogen Cochliobolus heterostrophus Depends on Two Mitogen-Activated Protein Kinases, Chk1 and Mps1, and the Transcription Factor Cmr1  . Noa Eliahu, et al. Eukaryot Cell. 2007 Mar;6(3):421-429. PMC1828933, F1

Caption: Schematic representation of the fungal DHN-melanin biosynthesis pathway. PKS18 (polyketide synthase), BRN2 (T4HN reductase), BRN1 (T3HN reductase), SCD1 (scytalone dehydratase), and p-diphenol oxidase are enzymes presumably involved in the indicated biosynthetic steps.
